Ortholog: arylsulfatase K
KEGG ortholog K12376
Symbol: ARSK
EC: 3.1.6.-

Diseases:
- Mucopolysaccharidosis (H00421)

Functional classification:
- KEGG Orthology (KO) > Not Included in Pathway or Brite > Unclassified: metabolism > Enzymes with EC numbers

Genes in model organisms:
- Homo sapiens (human): ARSK
- Mus musculus (house mouse): Arsk
- Rattus norvegicus (rat): Arsk
- Danio rerio (zebrafish): arsk

Cross-references:
- GO: 0004065

References:
- Obaya AJ. Molecular cloning and initial characterization of three novel human sulfatases. Gene 372:110-7 (2006) doi:10.1016/j.gene.2005.12.023
